Pathway figure: Model diagram of PomiR172d targeting PoARR to influence drought resistance in P
Paper: PomiR172d-PoARR module regulates the drought response through the reactive oxygen pathway in tree peony. Bixi Li, et al. Hortic Res. 2026 Jan;13(1). PMC12856503, F9
Automatic matches of the figure's words to Homo sapiens gene names (unchecked): CAT

Caption: Model diagram of PomiR172d targeting PoARR to influence drought resistance in P. ostii ‘Fengdan’ through the ROS pathway
